# LHX8
Organism: Homo sapiens
Identifier: Q68G74
Protein name: LIM/homeobox protein Lhx8

Regulation collected from pathway and interaction resources:
- FOXP3 (Forkhead box protein P3) regulates transcription of LHX8 [HTRIdb; PMID 20554955]
- SOHLH1 (Spermatogenesis- and oogenesis-specific basic helix-loop-helix-containing protein 1) induces transcription of LHX8 [SIGNOR, TFactS; PMID 16690745]
- Binding partners, no direction known: FIGLA [HINT, HuRI, IntAct; PMID 33961781, 32296183]; LDB1 [HuRI, IntAct; PMID 25416956]

Intercellular roles and location: intracellular